Target: Thrombopoietin receptor
Class: catalytic receptor
Family: Prolactin receptor family
Genes: human MPL; mouse Mpl; rat Mpl

Ligands:
Endogenous: thrombopoietin [THPO] (agonist, non-selective; human)
Approved drug: avatrombopag (agonist; human; PMID 19183407)
Approved drug: eltrombopag (agonist, selective; pEC50 7.4; human; PMID 18783949)
Approved drug: hetrombopag (agonist; human)
Approved drug: lusutrombopag (agonist, selective; human; PMID 29274361)
Approved drug: romiplostim (agonist; human)